Pathway figure: Interacting proteins in the classical cell signaling pathway validated using BiFC
Paper: Comprehensive Review on Bimolecular Fluorescence Complementation and Its Application in Deciphering Protein–Protein Interactions in Cell Signaling Pathways. Houming Ren, et al. Biomolecules. 2024 Jul;14(7). PMC11274695, F3
Automatic matches of the figure's words to Homo sapiens gene names (unchecked): HTATIP2, FLOT1, PLP2, RAP2A, TMEM134, EMP3, TRAF6, AJUBA, APC, MAPT, CTNNB1, VRK2, MSBP1, ATG3, CACYBP, MYD88, IL10, BATF3, FOS, CCND1, CDKN2A, MYC

Caption: The interacting proteins in the classical cell signaling pathway validated using BiFC. (A) TOR signaling pathway. (B) PI3K/Akt signaling pathway. (C) Wnt/β-catenin signaling pathway. (D) NF-κB signaling pathway. (E) MAPK signaling pathway
